Organism: Homo sapiens

Subunits:
Forkhead box protein O3 (FOXO3, UniProt O43524). Transcriptional activator which triggers apoptosis in the absence of survival factors, including neuronal cell death upon oxidative stress. Recognizes and binds to the DNA sequence 5'-[AG]TAAA[TC]A-3'. Participates in post-transcriptional regulation of MYC: following phosphorylation by MAPKAPK5, promotes induction of miR-34b and miR-34c expression, 2 post-transcriptional regulators of MYC that bind to the 3'UTR of MYC transcript and prevent its translation.
Histone acetyltransferase KAT2B (KAT2B, UniProt Q92831), EC 2.3.1.48. Functions as a histone acetyltransferase (HAT) to promote transcriptional activation. Has significant histone acetyltransferase activity with core histones (H3 and H4), and also with nucleosome core particles. Inhibits cell-cycle progression and counteracts the mitogenic activity of the adenoviral oncoprotein E1A. In case of HIV-1 infection, it is recruited by the viral protein Tat. Regulates Tat's transactivating activity and may help inducing chromatin remodeling of proviral genes.

Enzyme or complex: FOXO3-PCAF complex, oxidative stress stimulated